Organism: Homo sapiens (Human)

Member: E3 ubiquitin-protein ligase DTX1, gene DTX1, UniProt Q86Y01, EC 2.3.2.27
  S-ubiquitinyl-[E2 ubiquitin-conjugating enzyme]-L-cysteine + [acceptor protein]-L-lysine = [E2 ubiquitin-conjugating enzyme]-L-cysteine + N(6)-ubiquitinyl-[acceptor protein]-L-lysine.
  Location: Cytoplasm. Nucleus. Endosome
  Function: E3 ubiquitin-protein ligase that mediates ubiquitination and proteasomal degradation of MEKK1, thereby modulating signaling pathways involved in cell fate determination (By similarity). Regulates the Notch signaling pathway, acting predominantly as a positive regulator but functioning as a context-dependent negative regulator in specific developmental or cellular settings. Mediates the antineural activity of Notch signaling, likely by inhibiting transcriptional activation mediated by MATCH1. Negatively regulates Notch signaling by controlling the activity of PIP4K2C, a lipid kinase that promotes recycling of Notch receptors from RAB4A-positive endosomes to the cell surface (PubMed:29440432). Participates in several developmental and immune processes, including neurogenesis, lymphogenesis, and myogenesis. Influences lymphocyte differentiation by promoting B-cell development at the expense of T-cell development, suggesting functional antagonism of NOTCH1 in this context. Also promotes degradation of PRKCQ via the endosome-lysosome pathway, contributing to PKCtheta down-regulation during T-cell anergy (PubMed:25000980). In addition, facilitates differentiation of Th17 cells by inducing expression and DNA-binding activity of RORgT (PubMed:32736174).
Member: Probable E3 ubiquitin-protein ligase DTX2, gene DTX2, UniProt Q86UW9, EC 2.3.2.27
  S-ubiquitinyl-[E2 ubiquitin-conjugating enzyme]-L-cysteine + [acceptor protein]-L-lysine = [E2 ubiquitin-conjugating enzyme]-L-cysteine + N(6)-ubiquitinyl-[acceptor protein]-L-lysine. PMID:39661064, PMID:40681873
  Location: Chromosome. Cytoplasm. Nucleus
Member: E3 ubiquitin-protein ligase DTX3, gene DTX3, UniProt Q8N9I9, EC 2.3.2.27
  S-ubiquitinyl-[E2 ubiquitin-conjugating enzyme]-L-cysteine + [acceptor protein]-L-lysine = [E2 ubiquitin-conjugating enzyme]-L-cysteine + N(6)-ubiquitinyl-[acceptor protein]-L-lysine. PMID:35782979
  Location: Cytoplasm. Nucleus
  Function: Functions as an ubiquitin ligase protein, and regulates Notch signaling (PubMed:35782979, PubMed:40127622). By promoting the ubiquitination and subsequent degradation of target proteins, it can block activation of the Notch signaling pathway, potentially acting as a tumor suppressor in human cancers (PubMed:31854042, PubMed:35782979, PubMed:40127622).
  Function: [Isoform 3]: Involved in the angiogenic EPHB4 kinase degradation in cancer cell.
Member: E3 ubiquitin-protein ligase DTX3L, gene DTX3L, UniProt Q8TDB6, EC 2.3.2.27
  S-ubiquitinyl-[E2 ubiquitin-conjugating enzyme]-L-cysteine + [acceptor protein]-L-lysine = [E2 ubiquitin-conjugating enzyme]-L-cysteine + N(6)-ubiquitinyl-[acceptor protein]-L-lysine. PMID:12670957, PMID:19818714, PMID:24790097, PMID:26479788, PMID:28525742
  Regulation: Binding to PARP9 enhances DTX3L catalytic activity.
  Location: Cytoplasm. Nucleus. Early endosome membrane; Peripheral membrane protein; Cytoplasmic side. Lysosome membrane; Peripheral membrane protein; Cytoplasmic side
  Evidence for the pathway: experimental (PMID:12670957, PMID:19818714, PMID:24790097, PMID:26479788, PMID:28525742)
Member: E3 ubiquitin-protein ligase DTX4, gene DTX4, UniProt Q9Y2E6, EC 2.3.2.27
  S-ubiquitinyl-[E2 ubiquitin-conjugating enzyme]-L-cysteine + [acceptor protein]-L-lysine = [E2 ubiquitin-conjugating enzyme]-L-cysteine + N(6)-ubiquitinyl-[acceptor protein]-L-lysine.
  Location: Cytoplasm
Member: E3 ubiquitin-protein ligase DZIP3, gene DZIP3, UniProt Q86Y13, EC 2.3.2.27
  S-ubiquitinyl-[E2 ubiquitin-conjugating enzyme]-L-cysteine + [acceptor protein]-L-lysine = [E2 ubiquitin-conjugating enzyme]-L-cysteine + N(6)-ubiquitinyl-[acceptor protein]-L-lysine. PMID:12538761
  Location: Cytoplasm
Member: Transcription factor E4F1, gene E4F1, UniProt Q66K89, EC 2.3.2.27
  S-ubiquitinyl-[E2 ubiquitin-conjugating enzyme]-L-cysteine + [acceptor protein]-L-lysine = [E2 ubiquitin-conjugating enzyme]-L-cysteine + N(6)-ubiquitinyl-[acceptor protein]-L-lysine. PMID:17110336
  Location: Nucleus, nucleoplasm. Cytoplasm
Member: Elongin-B, gene ELOB, UniProt Q15370
  Location: Nucleus
  Function: Component of the Elongin complex, also known as SIII, a general transcription elongation factor that increases the RNA polymerase II transcription elongation past template-encoded arresting sites; subunit A is transcriptionally active and its transcription activity is strongly enhanced by binding to the dimeric complex of the SIII regulatory subunits B and C (Elongin BC complex) (PubMed:7638163). In embryonic stem cells, the elongin BC complex is recruited by EPOP to Polycomb group (PcG) target genes in order to generate genomic regions that display both active and repressive chromatin properties, an important feature of pluripotent stem cells (By similarity).
  Function: Core component of multiple cullin-2 and cullin-5-RING E3 ubiquitin-protein ligase complexes (ECS complexes), which mediate the ubiquitination of target proteins (PubMed:10205047, PubMed:12004076, PubMed:12050673, PubMed:15590694, PubMed:26138980, PubMed:29775578, PubMed:29779948, PubMed:33268465, PubMed:37844242, PubMed:38326650, PubMed:39039081, PubMed:35512830, PubMed:39039081, PubMed:40440427, PubMed:40963025). By binding to BC-box motifs it seems to link target recruitment subunits, like VHL and members of the SOCS box family, to Cullin/RBX1 modules that activate E2 ubiquitination enzymes (PubMed:10205047, PubMed:12004076, PubMed:12050673, PubMed:15590694). Component the von Hippel-Lindau ubiquitination complex CBC(VHL) (PubMed:10205047, PubMed:12004076, PubMed:12050673, PubMed:15590694). A number of ECS complexes (containing either KLHDC2, KLHDC3, KLHDC10, APPBP2, FEM1A, FEM1B or FEM1C as substrate-recognition component) are part of the DesCEND (destruction via C-end degrons) pathway, which recognizes a C-degron located at the extreme C terminus of target proteins, leading to their ubiquitination and degradation (PubMed:26138980, PubMed:29775578, PubMed:29779948, PubMed:36805027, PubMed:37844242, PubMed:38177675). The ECS(ASB9) complex mediates ubiquitination and degradation of CKB (PubMed:33268465). As part of a multisubunit ubiquitin ligase complex, polyubiquitinates monoubiquitinated POLR2A (PubMed:19920177). ECS(LRR1) ubiquitinates MCM7 and promotes CMG replisome disassembly by VCP and chromatin extraction during S-phase (By similarity). As part of the ECS(RAB40C) complex, mediates ANKRD28 ubiquitination and degradation, thereby inhibiting protein phosphatase 6 (PP6) complex activity and focal adhesion assembly during cell migration (PubMed:35512830). The ECS(ASB7) complex acts a negative regulator of H3K9me3 histone mark by mediating ubiquitination and degradation of SUV39H1 (PubMed:40440427). As part of the ECS(LRRC58) complex, mediates CDO1 ubiquitination and degradation, regulating cysteine catabolism (PubMed:40963025).
  Function: (Microbial infection) Following infection by HIV-1 virus, component of a cullin-5-RING E3 ubiquitin-protein ligase complex (ECS complex) hijacked by the HIV-1 Vif protein, which catalyzes ubiquitination and degradation of APOBEC3F and APOBEC3G (PubMed:18562529, PubMed:20532212, PubMed:22190037, PubMed:24225024, PubMed:24402281, PubMed:36754086). The complex can also ubiquitinate APOBEC3H to some extent (PubMed:37640699).
  Evidence for the pathway: experimental (PMID:26138980, PMID:29775578, PMID:29779948, PMID:33268465, PMID:37844242, PMID:38326650, PMID:40440427, PMID:40963025)
Member: Elongin-C, gene ELOC, UniProt Q15369
  Location: Nucleus
  Function: Component of the Elongin complex, also known as SIII, a general transcription elongation factor that increases the RNA polymerase II transcription elongation past template-encoded arresting sites; subunit A is transcriptionally active and its transcription activity is strongly enhanced by binding to the dimeric complex of the SIII regulatory subunits B and C (Elongin BC complex) (PubMed:7821821). In embryonic stem cells, the elongin BC complex is recruited by EPOP to Polycomb group (PcG) target genes in order generate genomic region that display both active and repressive chromatin properties, an important feature of pluripotent stem cells (By similarity).
  Function: Core component of multiple cullin-RING-based ECS (ElonginB/C-CUL2/5-SOCS-box protein) E3 ubiquitin-protein ligase complexes, which mediate the ubiquitination of target proteins (PubMed:10205047, PubMed:12004076, PubMed:12050673, PubMed:15590694, PubMed:21199876, PubMed:26138980, PubMed:29775578, PubMed:29779948, PubMed:30166453, PubMed:33268465, PubMed:38326650, PubMed:35512830, PubMed:37844242, PubMed:39039081, PubMed:40440427). By binding to BC-box motifs it seems to link target recruitment subunits, like VHL and members of the SOCS box family, to Cullin/RBX1 modules that activate E2 ubiquitination enzymes (PubMed:10205047, PubMed:12004076, PubMed:12050673, PubMed:15590694). Component the von Hippel-Lindau ubiquitination complex CBC(VHL) (PubMed:10205047, PubMed:12004076, PubMed:12050673, PubMed:15590694). A number of ECS complexes (containing either KLHDC2, KLHDC3, KLHDC10, APPBP2, FEM1A, FEM1B or FEM1C as substrate-recognition component) are part of the DesCEND (destruction via C-end degrons) pathway, which recognizes a C-degron located at the extreme C terminus of target proteins, leading to their ubiquitination and degradation (PubMed:26138980, PubMed:29775578, PubMed:29779948, PubMed:36805027, PubMed:37844242, PubMed:38177675). The ECS(ASB9) complex mediates ubiquitination and degradation of CKB (PubMed:33268465). As part of a multisubunit ubiquitin ligase complex, polyubiquitinates monoubiquitinated POLR2A (PubMed:19920177). ECS(LRR1) ubiquitinates MCM7 and promotes CMG replisome disassembly by VCP and chromatin extraction during S-phase (By similarity). As part of the ECS(RAB40C) complex, mediates ANKRD28 ubiquitination and degradation, thereby inhibiting protein phosphatase 6 (PP6) complex activity and focal adhesion assembly during cell migration (PubMed:35512830). The ECS(ASB7) complex acts a negative regulator of H3K9me3 histone mark by mediating ubiquitination and degradation of SUV39H1 (PubMed:40440427). As part of the ECS(LRRC58) complex, mediates CDO1 ubiquitination and degradation, regulating cysteine catabolism (PubMed:40963025).
  Function: (Microbial infection) Following infection by HIV-1 virus, component of a cullin-5-RING E3 ubiquitin-protein ligase complex (ECS complex) hijacked by the HIV-1 Vif protein, which catalyzes ubiquitination and degradation of APOBEC3F and APOBEC3G (PubMed:18562529, PubMed:20532212, PubMed:22190037, PubMed:24225024, PubMed:24402281, PubMed:36754086). The complex can also ubiquitinate APOBEC3H to some extent (PubMed:37640699).
  Evidence for the pathway: experimental (PMID:26138980, PMID:29775578, PMID:29779948, PMID:30166453, PMID:33268465, PMID:37844242, PMID:38326650, PMID:39039081, PMID:40440427, PMID:40963025)
Member: DNA excision repair protein ERCC-8, gene ERCC8, UniProt Q13216
  Location: Nucleus. Chromosome. Nucleus matrix
  Function: Substrate-recognition component of the CSA complex, a DCX (DDB1-CUL4-X-box) E3 ubiquitin-protein ligase complex, involved in transcription-coupled nucleotide excision repair (TC-NER), a process during which RNA polymerase II-blocking lesions are rapidly removed from the transcribed strand of active genes (PubMed:12732143, PubMed:16751180, PubMed:16964240, PubMed:32142649, PubMed:34526721, PubMed:38316879, PubMed:38600235, PubMed:38600236). Following recruitment to lesion-stalled RNA polymerase II (Pol II), the CSA complex mediates ubiquitination of Pol II subunit POLR2A/RPB1 at 'Lys-1268', a critical TC-NER checkpoint, governing RNA Pol II stability and initiating DNA damage excision by TFIIH recruitment (PubMed:12732143, PubMed:16751180, PubMed:16964240, PubMed:32142649, PubMed:32355176, PubMed:34526721, PubMed:38316879, PubMed:38600235, PubMed:38600236). The CSA complex also promotes the ubiquitination and subsequent proteasomal degradation of ERCC6/CSB in a UV-dependent manner; ERCC6 degradation is essential for the recovery of RNA synthesis after transcription-coupled repair (PubMed:16751180). Also plays a role in DNA double-strand breaks (DSSBs) repair by non-homologous end joining (NHEJ) (PubMed:29545921).
  Evidence for the pathway: experimental (PMID:12732143, PMID:16751180, PMID:34526721)
Member: E3 ubiquitin-protein ligase FANCL, gene FANCL, UniProt Q9NW38, EC 2.3.2.27
  S-ubiquitinyl-[E2 ubiquitin-conjugating enzyme]-L-cysteine + [acceptor protein]-L-lysine = [E2 ubiquitin-conjugating enzyme]-L-cysteine + N(6)-ubiquitinyl-[acceptor protein]-L-lysine. PMID:12973351, PMID:16916645, PMID:19111657, PMID:19589784
  Location: Cytoplasm. Nucleus
Member: F-box DNA helicase 1, gene FBH1, UniProt Q8NFZ0, EC 5.6.2.4
  Couples ATP hydrolysis with the unwinding of duplex DNA by translocating in the 3'-5' direction. PMID:11956208, PMID:23393192
  ATP + H2O = ADP + phosphate + H(+) [RHEA:13065] PMID:11956208, PMID:23393192
  Location: Nucleus. Chromosome
  Evidence for the pathway: experimental (PMID:25585578)
Member: F-box/LRR-repeat protein 12, gene FBXL12, UniProt Q9NXK8
  Function: Substrate-recognition component of the SCF (SKP1-CUL1-F-box protein)-type E3 ubiquitin ligase complex. Mediates the polyubiquitination and proteasomal degradation of CAMK1 leading to disruption of cyclin D1/CDK4 complex assembly which results in G1 cell cycle arrest in lung epithelia.
Member: F-box/LRR-repeat protein 15, gene FBXL15, UniProt Q9H469
  Location: Cytoplasm
  Function: Substrate recognition component of a SCF (SKP1-CUL1-F-box protein) E3 ubiquitin-protein ligase complex which mediates the ubiquitination and subsequent proteasomal degradation of SMURF1, thereby acting as a positive regulator of the BMP signaling pathway. Required for dorsal/ventral pattern formation and bone mass maintenance. Also mediates ubiquitination of SMURF2 and WWP2.
Member: F-box/LRR-repeat protein 2, gene FBXL2, UniProt Q9UKC9
  Location: Membrane; Lipid-anchor
  Function: Calcium-activated substrate recognition component of the SCF (SKP1-cullin-F-box protein) E3 ubiquitin-protein ligase complex, SCF(FBXL2), which mediates the ubiquitination and subsequent proteasomal degradation of target proteins (PubMed:22020328, PubMed:22323446, PubMed:31209342). Unlike many F-box proteins, FBXL2 does not seem to target phosphodegron within its substrates but rather calmodulin-binding motifs and is thereby antagonized by calmodulin (PubMed:22020328, PubMed:22323446). This is the case for the cyclins CCND2 and CCND3 which polyubiquitination and subsequent degradation are inhibited by calmodulin (PubMed:22020328, PubMed:22323446). Through CCND2 and CCND3 degradation induces cell-cycle arrest in G(0) (PubMed:22020328, PubMed:22323446). SCF(FBXL2) also mediates PIK3R2 ubiquitination and proteasomal degradation thereby regulating phosphatidylinositol 3-kinase signaling and autophagy (PubMed:23604317). PCYT1A monoubiquitination by SCF(FBXL2) and subsequent degradation regulates synthesis of phosphatidylcholine, which is utilized for formation of membranes and of pulmonary surfactant (By similarity). The SCF(FBXL2) complex acts as a regulator of inflammation by mediating ubiquitination and degradation of TRAF proteins (TRAF1, TRAF2, TRAF3, TRAF4, TRAF5 and TRAF6) (By similarity). The SCF(FBXL2) complex acts as a negative regulator of the NLRP3 inflammasome by mediating ubiquitination and degradation of NLRP3 (PubMed:26037928). The GGTase-3 complex, composed of PTAR1 and RABGGTB, geranylgeranylates and targets FBXL2 to the cellular membranes, where FBXL2 forms part of the SCF(FBXL2) complex that mediates the degradation of membrane-anchored proteins (PubMed:31209342, PubMed:32128853).
  Evidence for the pathway: experimental (PMID:26037928)
Member: Putative F-box/LRR-repeat protein 21, gene FBXL21P, UniProt Q9UKT6
  Location: Cytoplasm, cytosol. Nucleus
  Function: Substrate-recognition component of the SCF(FBXL21) E3 ubiquitin ligase complex involved in circadian rhythm function. Plays a key role in the maintenance of both the speed and the robustness of the circadian clock oscillation. The SCF(FBXL21) complex mainly acts in the cytosol and mediates ubiquitination of CRY proteins (CRY1 and CRY2), leading to CRY proteins stabilization. The SCF(FBXL21) complex counteracts the activity of the SCF(FBXL3) complex and protects CRY proteins from degradation. Involved in the hypothalamic suprachiasmatic nucleus (SCN) clock regulating temporal organization of the daily activities (By similarity).
Member: F-box and leucine-rich protein 22, gene FBXL22, UniProt Q6P050
  Location: Cytoplasm, myofibril, sarcomere, Z line
  Function: Substrate-recognition component of the SCF (SKP1-CUL1-F-box protein)-type E3 ubiquitin ligase complex. Promotes ubiquitination of sarcomeric proteins alpha-actinin-2 (ACTN2) and filamin-C (FLNC).
  Evidence for the pathway: experimental (PMID:22972877)
Member: F-box/LRR-repeat protein 3, gene FBXL3, UniProt Q9UKT7
  Location: Nucleus. Cytoplasm
  Function: Substrate-recognition component of the SCF(FBXL3) E3 ubiquitin ligase complex involved in circadian rhythm function. Plays a key role in the maintenance of both the speed and the robustness of the circadian clock oscillation (PubMed:17463251, PubMed:23452855, PubMed:27565346). The SCF(FBXL3) complex mainly acts in the nucleus and mediates ubiquitination and subsequent degradation of CRY1 and CRY2 (PubMed:17463251, PubMed:23452855, PubMed:27565346). Activity of the SCF(FBXL3) complex is counteracted by the SCF(FBXL21) complex (PubMed:23452855).
Member: F-box/LRR-repeat protein 5, gene FBXL5, UniProt Q9UKA1
  Cofactors: [2Fe-2S] cluster
  Regulation: An iron-sulfur cluster promotes IRP2 polyubiquitination and degradation in response to both iron and oxygen concentrations.
  Location: Cytoplasm, perinuclear region. Nucleus
  Function: Component of some SCF (SKP1-cullin-F-box) protein ligase complex that plays a central role in iron homeostasis by promoting the ubiquitination and subsequent degradation of IREB2/IRP2 (PubMed:19762596, PubMed:19762597). The C-terminal domain of FBXL5 contains a redox-sensitive [2Fe-2S] cluster that, upon oxidation, promotes binding to IRP2 to effect its oxygen-dependent degradation (PubMed:32126207). Under iron deficiency conditions, the N-terminal hemerythrin-like (Hr) region, which contains a diiron metal center, cannot bind iron and undergoes conformational changes that destabilize the FBXL5 protein and cause its ubiquitination and degradation (PubMed:19762596, PubMed:19762597). When intracellular iron levels start rising, the Hr region is stabilized (PubMed:19762596, PubMed:19762597). Additional increases in iron levels facilitate the assembly and incorporation of a redox active [2Fe-2S] cluster in the C-terminal domain (PubMed:32126207). Only when oxygen level is high enough to maintain the cluster in its oxidized state can FBXL5 recruit IRP2 as a substrate for polyubiquitination and degradation (PubMed:32126207). Promotes ubiquitination and subsequent degradation of the dynactin complex component DCTN1 (PubMed:17532294). Within the nucleus, promotes the ubiquitination of SNAI1; preventing its interaction with DNA and promoting its degradation (PubMed:24157836). Negatively regulates DNA damage response by mediating the ubiquitin-proteasome degradation of the DNA repair protein NABP2 (PubMed:25249620).
Member: F-box/LRR-repeat protein 7, gene FBXL7, UniProt Q9UJT9
  Location: Cytoplasm, cytoskeleton, microtubule organizing center, centrosome
  Function: Substrate recognition component of a SCF (SKP1-CUL1-F-box protein) E3 ubiquitin-protein ligase complex (PubMed:25778398). During mitosis, it mediates the ubiquitination and subsequent proteasomal degradation of AURKA, causing mitotic arrest (By similarity). It also regulates mitochondrial function by mediating the ubiquitination and proteasomal degradation of the apoptosis inhibitor BIRC5 (PubMed:25778398, PubMed:28218735).
  Evidence for the pathway: experimental (PMID:25778398, PMID:28218735)
Member: F-box only protein 10, gene FBXO10, UniProt Q9UK96
  Location: Cytoplasm
  Function: Substrate-recognition component of the SCF (SKP1-CUL1-F-box protein)-type E3 ubiquitin ligase complex. Mediates the ubiquitination and degradation of BCL2, an antiapoptotic protein, thereby playing a role in apoptosis by controlling the stability of BCL2. Targets also the receptor for advanced glycation end products RAGE for ubiquitination and subsequent lysosomal degradation (PubMed:28515150). Directly controls HGAL/GCSAM ubiquitination and degradation and thereby decreases BCR signaling (PubMed:31570756).
Member: F-box only protein 11, gene FBXO11, UniProt Q86XK2
  Location: Nucleus. Chromosome
  Function: Substrate recognition component of a SCF (SKP1-CUL1-F-box protein) E3 ubiquitin-protein ligase complex which mediates the ubiquitination and subsequent proteasomal degradation of target proteins, such as DTL/CDT2, BCL6, SNAI1 and PRDM1/BLIMP1 (PubMed:17098746, PubMed:22113614, PubMed:23478441, PubMed:23478445, PubMed:23892434, PubMed:24613396, PubMed:24968003, PubMed:25827072, PubMed:29059170, PubMed:36179686, PubMed:37279268). The SCF(FBXO11) complex mediates ubiquitination and degradation of BCL6, thereby playing a role in the germinal center B-cells terminal differentiation toward memory B-cells and plasma cells (PubMed:22113614). The SCF(FBXO11) complex also mediates ubiquitination and degradation of DTL, an important step for the regulation of TGF-beta signaling, cell migration and the timing of the cell-cycle progression and exit (PubMed:23478441, PubMed:23478445). The SCF(FBXO11) complex also catalyzes ubiquitination and degradation of GSK3B-phosphorylated SNAI1 (PubMed:25827072, PubMed:29059170). Binds to and neddylates phosphorylated p53/TP53, inhibiting its transcriptional activity (PubMed:17098746). Plays a role in the regulatiom of erythropoiesis but not myelopoiesis or megakaryopoiesis (PubMed:33156908). Mechanistically, activates erythroid genes by mediating the degradation of BAHD1, a heterochromatin-associated protein that recruits corepressors to H3K27me3 marks (PubMed:33156908). Participates in macrophage cell death and inflammation in response to bacterial toxins by regulating the expression of complement 5a receptor 1/C5AR1 and IL-1beta (PubMed:33156908). Acts as a critical regulator to determine the level of MHC-II by mediating the recognition of degron at the P/S/T domain of CIITA leading to its ubiquitination and subsequent degradation via the proteasome (PubMed:36179686, PubMed:37279268). Participates in the antiviral repsonse by initiating the activation of TBK1-IRF3-IFN-I axis (PubMed:36897010). Mediates the 'Lys-63'-linked ubiquitination of TRAF3 to strengthen the interaction between TRAF3 and TBK1 (PubMed:36897010).
  Evidence for the pathway: experimental (PMID:17098746, PMID:25827072, PMID:29059170, PMID:36179686, PMID:37279268)
Member: F-box only protein 2, gene FBXO2, UniProt Q9UK22
  Location: Cytoplasm. Microsome membrane; Peripheral membrane protein; Cytoplasmic side
  Function: Substrate recognition component of a SCF (SKP1-CUL1-F-box protein) E3 ubiquitin-protein ligase complex that mediates the ubiquitination and subsequent proteasomal degradation of target proteins. Involved in the endoplasmic reticulum-associated degradation pathway (ERAD) for misfolded lumenal proteins by recognizing and binding sugar chains on unfolded glycoproteins that are retrotranslocated into the cytosol and promoting their ubiquitination and subsequent degradation. Prevents formation of cytosolic aggregates of unfolded glycoproteins that have been retrotranslocated into the cytosol. Able to recognize and bind denatured glycoproteins, preferentially those of the high-mannose type (By similarity).
Member: F-box only protein 25, gene FBXO25, UniProt Q8TCJ0
  Location: Nucleus
  Function: Substrate-recognition component of the SCF (SKP1-CUL1-F-box protein)-type E3 ubiquitin ligase complex. May play a role in accumulation of expanded polyglutamine (polyQ) protein huntingtin (HTT) (By similarity).
Member: F-box only protein 3, gene FBXO3, UniProt Q9UK99
  Location: Nucleus
  Function: Substrate recognition component of the SCF (SKP1-CUL1-F-box protein)-type E3 ubiquitin ligase complex, SCF(FBXO3), which mediates the ubiquitination and subsequent proteasomal degradation of target proteins (PubMed:18809579, PubMed:26037928). Mediates the ubiquitination of HIPK2 and probably that of EP300, leading to rapid degradation by the proteasome (PubMed:18809579). In the presence of PML, HIPK2 ubiquitination still occurs, but degradation is prevented (PubMed:18809579). PML, HIPK2 and FBXO3 may act synergically to activate p53/TP53-dependent transactivation (PubMed:18809579). The SCF(FBXO3) also acts as a regulator of inflammation by mediating ubiquitination and degradation of FBXL2 in response to lipopolysaccharide (LPS) (PubMed:26037928, PubMed:27010866). The SCF(FBXO3) complex specifically recognizes FBXL2 phosphorylated at 'Thr-404' and promotes its ubiquitination (PubMed:27010866).
  Function: (Microbial infection) Associates with the Rift valley fever virus NSs to form a remodeled E3 ligase that triggers efficient proteasomal degradation of targeted proteins. The filamentous E3 ligase targets the TFIIH complex leading to robust inhibition of antiviral immunity and enhances viral pathogenesis.
  Evidence for the pathway: experimental (PMID:18809579, PMID:26037928)
Member: F-box only protein 30, gene FBXO30, UniProt Q8TB52
  Function: Substrate-recognition component of the SCF (SKP1-CUL1-F-box protein)-type E3 ubiquitin ligase complex. Required for muscle atrophy following denervation.
Member: F-box only protein 31, gene FBXO31, UniProt Q5XUX0
  Location: Cytoplasm. Cytoplasm, cytoskeleton, microtubule organizing center, centrosome
  Function: Substrate-recognition component of the SCF(FBXO31) protein ligase complex, which specifically mediates the ubiquitination of proteins amidated at their C-terminus in response to oxidative stress, leading to their degradation by the proteasome (PubMed:39880951). FBXO31 specifically recognizes and binds C-terminal peptides bearing an amide: C-terminal amidation in response to oxidative stress takes place following protein fragmentation (PubMed:39880951). The SCF(FBXO31) also plays a role in G1 arrest following DNA damage by mediating ubiquitination of phosphorylated cyclin-D1 (CCND1), promoting its degradation by the proteasome, resulting in G1 arrest (PubMed:19412162, PubMed:29279382). The SCF(FBXO31) complex is however not a major regulator of CCND1 stability during the G1/S transition (By similarity). In response to genotoxic stress, the SCF(FBXO31) complex directs ubiquitination and degradation of phosphorylated MDM2, thereby promoting p53/TP53-mediated DNA damage response (PubMed:26124108). SCF(FBXO31) complex is required for genomic integrity by catalyzing ubiquitination and degradation of cyclin-A (CCNA1 and/or CCNA2) during the G1 phase (PubMed:31413110). In response to genotoxic stress, the SCF(FBXO31) complex directs ubiquitination and degradation of phosphorylated FBXO46 and MAP2K6 (PubMed:24936062, PubMed:30171069). SCF(FBXO31) complex promotes ubiquitination and degradation of CDT1 during the G2 phase to prevent re-replication (PubMed:24828503). The SCF(FBXO31) complex also mediates ubiquitination and degradation of DUSP6, OGT and PARD6A (PubMed:23469015, PubMed:34686346, PubMed:39894887).
  Evidence for the pathway: experimental (PMID:19412162, PMID:23469015, PMID:24828503, PMID:24936062, PMID:29279382, PMID:31413110, PMID:34686346, PMID:39880951, PMID:39894887)
Member: F-box only protein 32, gene FBXO32, UniProt Q969P5
  Location: Cytoplasm. Nucleus
  Function: Substrate recognition component of a SCF (SKP1-CUL1-F-box protein) E3 ubiquitin-protein ligase complex which mediates the ubiquitination and subsequent proteasomal degradation of target proteins. Probably recognizes and binds to phosphorylated target proteins during skeletal muscle atrophy. Recognizes TERF1. Negatively regulates macrophage efferocytosis by promoting the ubiquitination of the transcription factor KLF4, suppressing the receptor tyrosine kinase MERTK transcription (By similarity). Regulates LPS-induced apoptosis and mitochondrial dysfunction through ANXA1 ubiquitination and degradation (By similarity). Mediates cyclin D1 protein stabilization via 'Lys-27'-linked ubiquitination (PubMed:40307251).
Member: F-box only protein 33, gene FBXO33, UniProt Q7Z6M2
  Function: Substrate recognition component of a SCF (SKP1-CUL1-F-box protein) E3 ubiquitin-protein ligase complex which mediates the ubiquitination and subsequent proteasomal degradation of target proteins. Probably recognizes and binds to phosphorylated target proteins. Recognizes YBX1 (By similarity).
Member: F-box only protein 38, gene FBXO38, UniProt Q6PIJ6
  Location: Cytoplasm, cytosol. Nucleus
  Function: Substrate recognition component of a SCF (SKP1-CUL1-F-box protein) E3 ubiquitin-protein ligase complex which mediates the ubiquitination and subsequent proteasomal degradation of PDCD1/PD-1, thereby regulating T-cells-mediated immunity (PubMed:30487606). Required for anti-tumor activity of T-cells by promoting the degradation of PDCD1/PD-1; the PDCD1-mediated inhibitory pathway being exploited by tumors to attenuate anti-tumor immunity and facilitate tumor survival (PubMed:30487606). May indirectly stimulate the activity of transcription factor KLF7, a regulator of neuronal differentiation, without promoting KLF7 ubiquitination (By similarity).
  Evidence for the pathway: experimental (PMID:30487606)
Member: F-box only protein 4, gene FBXO4, UniProt Q9UKT5
  Location: Cytoplasm
  Function: Substrate recognition component of a SCF (SKP1-CUL1-F-box protein) E3 ubiquitin-protein ligase complex that mediates the ubiquitination and subsequent proteasomal degradation of target proteins (PubMed:10531035, PubMed:18598945, PubMed:20181953, PubMed:29142209). Promotes ubiquitination of cyclin-D1 (CCND1) and its subsequent proteasomal degradation (PubMed:18598945). However, it does not act as a major regulator of CCND1 stability during the G1/S transition (By similarity). Recognizes TERF1 and promotes its ubiquitination together with UBE2D1 (PubMed:16275645, PubMed:20159592). Promotes ubiquitination of FXR1 following phosphorylation of FXR1 by GSK3B, leading to FXR1 degradation by the proteasome (PubMed:29142209).
  Evidence for the pathway: experimental (PMID:10531035, PMID:16275645, PMID:18598945, PMID:20159592, PMID:20181953, PMID:29142209)
Member: F-box only protein 43, gene FBXO43, UniProt Q4G163
  Function: Required to establish and maintain the arrest of oocytes at the second meiotic metaphase until fertilization. Acts by inhibiting the anaphase-promoting complex/cyclosome (APC/C) ubiquitin ligase. Probably recognizes and binds to some phosphorylated proteins and promotes their ubiquitination and degradation (PubMed:34052850, PubMed:34595750). Plays a vital role in modulating the ubiquitilation of CCNB1 and CDK1 during gametogenesis.
Member: F-box/SPRY domain-containing protein 1, gene FBXO45, UniProt P0C2W1
  Location: Secreted. Postsynaptic cell membrane. Presynaptic cell membrane. Nucleus
  Function: Component of E3 ubiquitin ligase complex consisting of FBXO45, MYCBP2 and SKP1 (PubMed:29997255). Functions in substrate recognition but also plays an important role in assembly of the complex (PubMed:29997255). Required for normal neuromuscular synaptogenesis, axon pathfinding and neuronal migration (By similarity). Regulates neuron migration during brain development through interaction with N-cadherin/CDH2 after secretion via a non-classical mechanism (By similarity). Plays a role in the regulation of neurotransmission at mature neurons (By similarity). May control synaptic activity by controlling UNC13A via ubiquitin dependent pathway (By similarity). Specifically recognizes TP73, promoting its ubiquitination and degradation. Polyubiquitinates NMNAT2, an adenylyltransferase that acts as an axon maintenance factor, and regulates its stability and degradation by the proteasome (PubMed:29997255). Also acts by ubiquitinating FBXW7 during prolonged mitotic arrest and promotes FBXW7 proteasomal degradation (PubMed:31285543). Induces subsequently an increase in mitotic slippage and prevents mitotic cell death (PubMed:31285543). In response to influenza infection, mediates interferon-lambda receptor IFNLR1 polyubiquitination and degradation through the ubiquitin-proteasome system by docking with its intracellular receptor domain (PubMed:36379255).
Member: F-box only protein 46, gene FBXO46, UniProt Q6PJ61
  Function: Substrate-recognition component of the SCF(FBXO46) protein ligase complex, which mediates the ubiquitination and degradation of target proteins (PubMed:30171069). In absence of stress, the SCF(FBXO46) complex catalyzes ubiquitination and degradation of MTOR-phosphorylated FBXO31 (PubMed:30171069).
  Evidence for the pathway: experimental (PMID:30171069)
Member: F-box only protein 5, gene FBXO5, UniProt Q9UKT4
  Location: Nucleus. Cytoplasm. Cytoplasm, cytoskeleton, spindle
  Function: Regulator of APC activity during mitotic and meiotic cell cycle (PubMed:16921029, PubMed:17234884, PubMed:17485488, PubMed:17875940, PubMed:23708001, PubMed:23708605). During mitotic cell cycle plays a role as both substrate and inhibitor of APC-FZR1 complex (PubMed:16921029, PubMed:17234884, PubMed:17485488, PubMed:17875940, PubMed:23708001, PubMed:23708605, PubMed:29875408). During G1 phase, plays a role as substrate of APC-FZR1 complex E3 ligase (PubMed:29875408). Then switches as an inhibitor of APC-FZR1 complex during S and G2 leading to cell-cycle commitment (PubMed:29875408). As APC inhibitor, prevents the degradation of APC substrates at multiple levels: by interacting with APC and blocking access of APC substrates to the D-box coreceptor, formed by FZR1 and ANAPC10; by suppressing ubiquitin ligation and chain elongation by APC by preventing the UBE2C and UBE2S activities (PubMed:16921029, PubMed:23708001, PubMed:23708605). Plays a role in genome integrity preservation by coordinating DNA replication with mitosis through APC inhibition in interphase to stabilize CCNA2 and GMNN in order to promote mitosis and prevent rereplication and DNA damage-induced cellular senescence (PubMed:17234884, PubMed:17485488, PubMed:17875940). During oocyte maturation, plays a role in meiosis through inactivation of APC-FZR1 complex. Inhibits APC through RPS6KA2 interaction that increases FBXO5 affiniy for CDC20 leading to the metaphase arrest of the second meiotic division before fertilization (By similarity). Controls entry into the first meiotic division through inactivation of APC-FZR1 complex (By similarity). Promotes migration and osteogenic differentiation of mesenchymal stem cells (PubMed:29850565).

Pathway: protein ubiquitination (protein modification) in Homo sapiens (Human). (part 4 of 13)
